NARS2 (Homo sapiens): relations recorded in HumanCyc
Pathway Commons derived these pairs by rule from the database's reactions. Any PMIDs belong to those reactions, and may not test the pair.

NARS2 catalyses a step that follows the step catalysed by ASNS [PMID 2564390]; SLC38A5.
NARS2 catalyses a step that precedes the step catalysed by AK1; AK2; AK3 [PMID 218813, 15779907]; AK4; AK5 [PMID 10215863]; AK7; AK8; AMPD1; AMPD2 [PMID 7646062, 15646034]; AMPD3; NT5C1A [PMID 8967393, 11133996]; NT5C1B; NT5C2; NT5C3A; NT5E.